# 19-hydroxyandrostenedione,NADPH---hemoprotein reductase:oxygen 19-oxidoreductase
KEGG reaction R04759

Equation:
19-Hydroxyandrost-4-ene-3,17-dione + [Reduced NADPH---hemoprotein reductase] + Oxygen <=> 19-Oxoandrost-4-ene-3,17-dione + [Oxidized NADPH---hemoprotein reductase] + 2 H2O

Compounds:
  H2O (C00001, H2O)
  Oxygen (C00007, O2)
  [Reduced NADPH---hemoprotein reductase] (C03024)
  [Oxidized NADPH---hemoprotein reductase] (C03161)
  19-Hydroxyandrost-4-ene-3,17-dione (C05290, C19H26O3)
  19-Oxoandrost-4-ene-3,17-dione (C05297, C19H24O3)

Substrate-product pairs:
  19-Hydroxyandrost-4-ene-3,17-dione / 19-Oxoandrost-4-ene-3,17-dione (RC00893)

Pathways:
  Steroid hormone biosynthesis (map00140)
  Metabolic pathways (map01100)

Modules:
  C19/C18-Steroid hormone biosynthesis, pregnenolone => androstenedione => estrone (M00110)

Enzymes:
  aromatase (EC 1.14.14.14)

Orthologs:
  aromatase (CYP19A, K07434): human CYP19A1

Comment:
  aromatase, ARO
  following after R01840
  subsequently R02351

Cross-references:
  RHEA: 38206
